Candidate Homo sapiens genes, from OCR of the figure and alias matching: IL1B, GSDMD, NLRP3, MYD88, TNF, IL6, CCL2, TLR4

Caption: Simplified schematic of LPS-induced inflammatory pathway. Toll-like receptor 4 (TLR4) recognises and binds lipopolysaccharide (LPS). Binding activates two signal transduction pathways through the stimulation of myeloid differentiation primary response gene 88 (MyD88) and TIR domain-containing adaptor inducing IFN-β (TRIF) adaptor molecules. MyD88 and TRIF activates two transcription factors, nuclear factor-κB (NFκB) and interferon response factors (IRFs). IRFs enhance the expression of Type I interferon genes, resulting in the secretion of type I interferons. NFκB promotes transcription of pro-inflammatory genes, such as cytokines and chemokines, resulting in acute inflammation and initiation of the adaptive immunity. NFκB signalling also induces NOD-, LRR-, and pyrin domain–containing protein 3 (NLRP3) gene expression, essential for inflammasome formation. The NLRP3-inflammasome cleaves and activates caspase-1, which cleaves the inactive precursor pro-IL-1β into its biologically active and secreted form, IL-1β. IL-1β secretion results in enhanced inflammation and immune cell infiltration. Caspase-1 also cleaves and activates Gasdermin D (GSDMD), leading to pore formation in the plasma membrane, triggering pyroptosis and further inflammation. This inflammatory pathway is a key regulator of the inflammation associated with CF.
Paper: Anti-Inflammatory Influences of Cystic Fibrosis Transmembrane Conductance Regulator Drugs on Lung Inflammation in Cystic Fibrosis. Kiera H. Harwood, et al. Int J Mol Sci. 2021 Jul;22(14):7606. PMC8306345, F6
Pathway figure: Anti-Inflammatory Influences of Cystic Fibrosis Transmembrane Conductance Regulator Drugs on Lung Inflammation in Cystic Fibrosis
